An enzyme

Reaction:
- (1) an (E)-1-(glutathion-S-yl)-N-hydroxy-omega-(methylsulfanyl)alkan-1-imine + H2O = an (E)-1-(L-cysteinylglycin-S-yl)-N-hydroxy-omega-(methylsulfanyl)alkan-1-imine + L-glutamate
- (2) (E)-1-(glutathion-S-yl)-N-hydroxy-2-(1H-indol-3-yl)ethan-1-imine + H2O = (E)-1-(L-cysteinylglycin-S-yl)-N-hydroxy-2-(1H-indol-3-yl)ethan-1-imine + L-glutamate
- (3) (glutathion-S-yl)(1H-indol-3-yl)acetonitrile + H2O = (L-cysteinylglycin-S-yl)(1H-indol-3-yl)acetonitrile + L-glutamate
- (4) (Z)-1-(glutathion-S-yl)-N-hydroxy-2-phenylethan-1-imine + H2O = (Z)-1-(L-cysteinyglycin-S-yl)-N-hydroxy-2-phenylethan-1-imine + L-glutamate

Reactions in KEGG:
- (E)-1-(Glutathione-S-yl)-omega-(methylthio)alkylhydroximate + H2O <=> (E)-1-(L-Cysteinylglycine-S-yl)-N-hydroxy-omega-(methylsulfanyl)alkane-1-imine + L-Glutamate (R11792)
- S-[(E)-N-Hydroxy(indol-3-yl)acetimidoyl]-L-glutathione + H2O <=> (E)-1-(L-Cysteinylglycine-S-yl)-N-hydroxy-2-(1H-indol-3-yl)ethane-1-imine + L-Glutamate (R11793)
- (Glutathione-S-yl)(1H-indol-3-yl)acetonitrile + H2O <=> (L-Cysteinylglycine-S-yl)(1H-indol-3-yl)acetonitrile + L-Glutamate (R11794)
- S-[(Z)-N-Hydroxy(phenyl)acetimidoyl]-L-glutathione + H2O <=> (Z)-1-(L-Cysteinylglycine-S-yl)-N-hydroxy-2-phenylethane-1-imine + L-Glutamate (R11795)
- S-Glutathione-thiohydroximate + H2O <=> S-Cysteinylglycine-thiohydroximate + L-Glutamate (R13769)

Substrates:
- (E)-1-(glutathion-S-yl)-N-hydroxy-omega-(methylsulfanyl)alkan-1-imine; H2O; (E)-1-(glutathion-S-yl)-N-hydroxy-2-(1H-indol-3-yl)ethan-1-imine; (glutathion-S-yl)(1H-indol-3-yl)acetonitrile; (Z)-1-(glutathion-S-yl)-N-hydroxy-2-phenylethan-1-imine

Products:
- (E)-1-(L-cysteinylglycin-S-yl)-N-hydroxy-omega-(methylsulfanyl)alkan-1-imine; L-glutamate; (E)-1-(L-cysteinylglycin-S-yl)-N-hydroxy-2-(1H-indol-3-yl)ethan-1-imine; (L-cysteinylglycin-S-yl)(1H-indol-3-yl)acetonitrile; (Z)-1-(L-cysteinyglycin-S-yl)-N-hydroxy-2-phenylethan-1-imine

This enzyme is glucosinolate gamma-glutamyl hydrolase.
EC 3.4.19.16
Class: Hydrolases > Acting on peptide bonds (peptidases) > Omega peptidases
Also called: GGP1 (gene name); GGP3 (gene name)

Comment:
- This enzyme, characterized from the plant Arabidopsis thaliana, participates in the biosynthesis of the plant defense compounds glucosinolates and camalexin. It is the only known plant enzyme capable of hydrolysing the gamma-glutamyl residue of glutathione in the cytosol.

Orthologs:
- glucosinolate gamma-glutamyl hydrolase (GGP, K22314): Arabidopsis AT2G23960, AT2G23970, GGP1, AT4G30540, GGP3

History:
- EC 3.4.19.16 created 2017

References:
- Geu-Flores F et al. Cytosolic gamma-glutamyl peptidases process glutathione conjugates in the biosynthesis of glucosinolates and camalexin in Arabidopsis. Plant Cell 23:2456-69 (2011) PMID:21712415
